Reaction: Methanol + PQQ <-> Formaldehyde + PQQH2 (SABIO-RK)

Methylacidiphilum fumariolicum: alcohol dehydrogenase (cytochrome c) (EC 1.1.2.8), xoxF (I0JWN7). Source: Rare earth metals are essential for methanotrophic life in volcanic mudpots (PMID 24034209).
  Methanol + PQQ => PQQH2 + Formaldehyde; rate law Michaelis-Menten; pH 7, 40 °C; Km(Methanol) 8e-07 ± 3e-07 M, concentration(Methanol) 0 to 3e-05 M
Methylacidiphilum fumariolicum: alcohol dehydrogenase (cytochrome c) (EC 1.1.2.8), xoxF (I0JWN7). Source: Similar but Not the Same: First Kinetic and Structural Analyses of a Methanol Dehydrogenase Containing a Europium Ion in the Active Site (PMID 29524328).
  Methanol + PQQ => Formaldehyde + PQQH2; cofactor PQQ, Eu3+; rate law Michaelis-Menten; pH 7.2, 45 °C; kcat 0.2 s^-1, kcat/Km(Methanol) 5.524e+04 M^-1 s^-1, concentration(Methanol) 0 to 0.0001 M, concentration(unknown compound) 1e-07 M, Km(Methanol) 3.62e-06 ± 4.4e-07 M, concentration(Eu3+) 2e-05 M, Vmax 3.15e-06 ± 1e-07 mol s^-1 g^-1
Methylobacterium extorquens: With other acceptors (EC 1.1.99), exaF (C5AXV8). Source: Pyrroloquinoline Quinone Ethanol Dehydrogenase in Methylobacterium extorquens AM1 Extends Lanthanide-Dependent Metabolism to Multicarbon Substrates (PMID 27573017).
  PQQ + Methanol => Formaldehyde + PQQH2; cofactor La3+; rate law Michaelis-Menten; pH 9, 30 °C; concentration(PQQ) 0.01 M, concentration(Methanol) 0 to 0.06 M, Vmax 0.00011 katal g^-1, concentration(unknown compound) 0.0035 to 0.03 mg/ml, concentration(La3+) 0.0001 M, kcat/Km(Methanol) 2000 M^-1 s^-1, Km(Methanol) 0.00598 M
Methylophilus methylotrophus: methanol dehydrogenase (cytochrome c) (EC 1.1.2.7).
  Methanol + PQQ => Formaldehyde + PQQH2; recombinant; pH 9, 25 °C; kcat 3.71 ± 0.15 s^-1, concentration(unknown compound) 2e-08 M, Activation constant(Glycine ethyl ester) 0.00331 ± 0.00036 M, concentration(Glycine ethyl ester) 0.0005 to 0.06 M, concentration(Methanol) 0.05 M, concentration(Cyanide) 0.012 M
  PQQ + Methanol => Formaldehyde + PQQH2; rate law Michaelis-Menten; recombinant; pH 9, 25 °C; concentration(unknown compound) 2e-08 M, kcat 4.41 ± 0.09 s^-1, concentration(Glycine ethyl ester) 0.0005 to 0.06 M, Activation constant(Glycine ethyl ester) 0.00462 ± 0.00049 M, concentration(Cyanide) 0.001 M, concentration(Methanol) 0.05 M
  Methanol + PQQ => PQQH2 + Formaldehyde; recombinant; pH 9, 5 °C; Activation constant(NH4+) 0.0117 ± 0.0028 M, concentration(Methanol) 0.01 M, concentration(NH4+) 0.0005 to 0.06 M, concentration(unknown compound) 2e-08 M, concentration(Cyanide) 0.006 M
  Methanol + PQQ => PQQH2 + Formaldehyde; recombinant; pH 9, 25 °C; concentration(Cyanide) 0.006 M, concentration(unknown compound) 2e-08 M, concentration(Methanol) 0.01 M, concentration(NH4+) 0.0005 to 0.06 M, Activation constant(NH4+) 0.001 ± 0.0001 M
  PQQ + Methanol => PQQH2 + Formaldehyde; recombinant; pH 9, 25 °C; concentration(Cyanide) 0.006 M, concentration(Glycine ethyl ester) 0.0005 to 0.06 M, concentration(Methanol) 0.05 M, Activation constant(Glycine ethyl ester) 0.00028 ± 7e-05 M, concentration(unknown compound) 2e-08 M
Methylophilus methylotrophus: methanol dehydrogenase (cytochrome c) (EC 1.1.2.7), P38539, moxI (P38540), P38539. Source: Kinetic isotope effects and ligand binding in PQQ-dependent methanol dehydrogenase (PMID 15617516).
  Methanol + PQQ => PQQH2 + Formaldehyde; activated by Glycine ethyl ester; rate law Michaelis-Menten; recombinant; pH 9, 25 °C; concentration(Methanol) 0 to 0.012 M, Km(Methanol) 6e-05 ± 8e-06 M, concentration(unknown compound) 2e-08 M, concentration(Glycine ethyl ester) 0.02 M
  Methanol + PQQ => Formaldehyde + PQQH2; activated by Glycine ethyl ester; inhibited by Cyanide; recombinant; pH 9, 25 °C; concentration(Methanol) 0.05 M, concentration(Glycine ethyl ester) 0.0005 to 0.06 M, kcat 3.67 ± 0.14 s^-1, concentration(Cyanide) 0.003 M, concentration(unknown compound) 2e-08 M, Activation constant(Glycine ethyl ester) 0.00325 ± 0.00047 M
  Methanol + PQQ => PQQH2 + Formaldehyde; activated by Glycine ethyl ester; inhibited by Cyanide; recombinant; pH 9, 25 °C; concentration(Methanol) 0.05 M, concentration(Cyanide) 0.006 M, concentration(Glycine ethyl ester) 0.0005 to 0.06 M, kcat 3.92 ± 0.18 s^-1, Activation constant(Glycine ethyl ester) 0.00375 ± 0.00044 M, concentration(unknown compound) 2e-08 M
  Methanol + PQQ => PQQH2 + Formaldehyde; activated by Glycine ethyl ester; inhibited by Cyanide; rate law Michaelis-Menten; recombinant; pH 9, 25 °C; Activation constant(Glycine ethyl ester) 0.00457 ± 0.00031 M, concentration(Cyanide) 0.003 M, concentration(unknown compound) 2e-08 M, concentration(Glycine ethyl ester) 0.0005 to 0.06 M, kcat 4.27 ± 0.08 s^-1, concentration(Methanol) 0.05 M
  Methanol + PQQ => PQQH2 + Formaldehyde; activated by Glycine ethyl ester; inhibited by Cyanide; rate law Michaelis-Menten; recombinant; pH 9, 25 °C; concentration(unknown compound) 2e-08 M, concentration(Glycine ethyl ester) 0.0005 to 0.06 M, kcat 4.24 ± 0.06 s^-1, concentration(Methanol) 0.05 M, concentration(Cyanide) 0.006 M, Activation constant(Glycine ethyl ester) 0.00446 ± 0.00027 M
  Methanol + PQQ => PQQH2 + Formaldehyde; activated by Glycine ethyl ester; inhibited by Cyanide; rate law Michaelis-Menten; recombinant; pH 9, 25 °C; Activation constant(Glycine ethyl ester) 0.00461 ± 0.00029 M, concentration(unknown compound) 2e-08 M, concentration(Cyanide) 0.012 M, concentration(Glycine ethyl ester) 0.0005 to 0.06 M, kcat 4.31 ± 0.05 s^-1, concentration(Methanol) 0.05 M
  Methanol + PQQ => Formaldehyde + PQQH2; activated by Glycine ethyl ester; inhibited by Cyanide; recombinant; pH 9, 5 °C; concentration(Cyanide) 0.006 M, concentration(Glycine ethyl ester) 0.0005 to 0.06 M, concentration(unknown compound) 2e-08 M, Activation constant(Glycine ethyl ester) 0.0034 ± 0.0003 M, concentration(Methanol) 0.05 M
Methylophilus methylotrophus: methanol dehydrogenase (cytochrome c) (EC 1.1.2.7), P38539, moxI (P38540), moxI (P38540). Source: Kinetic isotope effects and ligand binding in PQQ-dependent methanol dehydrogenase (PMID 15617516).
  PQQ + Methanol => PQQH2 + Formaldehyde; activated by Glycine ethyl ester; inhibited by Cyanide; recombinant; pH 9, 25 °C; kcat 3.75 ± 0.16 s^-1, concentration(Methanol) 0.05 M, concentration(Glycine ethyl ester) 0.0005 to 0.06 M, Activation constant(Glycine ethyl ester) 0.00359 ± 0.00049 M, concentration(unknown compound) 2e-08 M, concentration(Cyanide) 0.001 M
  PQQ + Methanol => PQQH2 + Formaldehyde; activated by Glycine ethyl ester; inhibited by Cyanide; recombinant; pH 9, 25 °C; kcat 3.54 ± 0.19 s^-1, concentration(Glycine ethyl ester) 0.0005 to 0.06 M, concentration(unknown compound) 2e-08 M, Activation constant(Glycine ethyl ester) 0.00314 ± 0.00044 M, concentration(Cyanide) 0.02 M, concentration(Methanol) 0.05 M
  Methanol + PQQ => PQQH2 + Formaldehyde; activated by Glycine ethyl ester; inhibited by Cyanide; rate law Michaelis-Menten; recombinant; pH 9, 25 °C; concentration(Methanol) 0.05 M, Activation constant(Glycine ethyl ester) 0.00459 ± 0.00037 M, concentration(Glycine ethyl ester) 0.0005 to 0.06 M, kcat 4.18 ± 0.08 s^-1, concentration(Cyanide) 0.02 M, concentration(unknown compound) 2e-08 M
  PQQ + Methanol => PQQH2 + Formaldehyde; activated by Glycine ethyl ester; rate law Michaelis-Menten; recombinant; pH 9, 25 °C; concentration(Glycine ethyl ester) 0.005 M, concentration(Methanol) 0 to 0.012 M, Km(Methanol) 0.00045 ± 4e-05 M, concentration(unknown compound) 2e-08 M